Sialic Acid Metabolism (SEED subsystem)

Functional roles, each with the reactions it catalyses.

N-acylglucosamine 2-epimerase (EC 5.1.3.8)
  rxn00897: N-Acetyl-D-glucosamine <=> N-Acetyl-D-mannosamine
N-acetylneuraminate synthase (EC 2.5.1.56)
  rxn01316: H2O + Phosphoenolpyruvate + N-Acetyl-D-mannosamine => Phosphate + Neu5Ac
N-Acetylneuraminate cytidylyltransferase (EC 2.7.7.43)
  rxn00827: CTP + Neu5Ac => PPi + CMP-N-acetylneuraminate
Phosphoglucosamine mutase (EC 5.4.2.10)
  rxn01485: D-Glucosamine1-phosphate <=> D-Glucosamine phosphate
Glucosamine-6-phosphate deaminase (EC 3.5.99.6)
  rxn00552: H2O + D-Glucosamine phosphate <=> NH3 + D-fructose-6-phosphate
Glucosamine--fructose-6-phosphate aminotransferase [isomerizing] (EC 2.6.1.16)
  rxn00555: L-Glutamine + D-fructose-6-phosphate <=> L-Glutamate + D-Glucosamine phosphate
N-acetylglucosamine-6-phosphate deacetylase (EC 3.5.1.25)
  rxn01484: H2O + N-Acetyl-D-glucosamine 6-phosphate <=> Acetate + D-Glucosamine phosphate
Glucosamine-1-phosphate N-acetyltransferase (EC 2.3.1.157)
  rxn00293: UTP + H+ + N-Acetyl-D-glucosamine1-phosphate <=> PPi + UDP-N-acetylglucosamine
  rxn03638: Acetyl-CoA + D-Glucosamine1-phosphate <=> CoA + H+ + N-Acetyl-D-glucosamine1-phosphate
N-acetylglucosamine-1-phosphate uridyltransferase (EC 2.7.7.23)
  rxn00293: UTP + H+ + N-Acetyl-D-glucosamine1-phosphate <=> PPi + UDP-N-acetylglucosamine
  rxn03638: Acetyl-CoA + D-Glucosamine1-phosphate <=> CoA + H+ + N-Acetyl-D-glucosamine1-phosphate
UDP-N-acetylglucosamine 2-epimerase (EC 5.1.3.14)
  rxn00292: H2O + UDP-N-acetylglucosamine => UDP + H+ + N-Acetyl-D-mannosamine
  rxn00297: UDP-N-acetylglucosamine <=> UDP-N-acetyl-D-mannosamine
N-acetylmannosamine kinase (EC 2.7.1.60)
  rxn01951: ATP + N-Acetyl-D-mannosamine <=> ADP + H+ + N-Acetylmannosamine 6-phosphate
N-acetylmannosamine-6-phosphate 2-epimerase (EC 5.1.3.9)
  rxn01506: N-Acetyl-D-glucosamine 6-phosphate <=> N-Acetylmannosamine 6-phosphate
PTS system, N-acetylglucosamine-specific IIB component (EC 2.7.1.69)
  rxn05485: Phosphoenolpyruvate [inside] + N-Acetyl-D-glucosamine [outside] <=> Pyruvate [inside] + N-Acetyl-D-glucosamine 6-phosphate [inside]
PTS system, N-acetylglucosamine-specific IIC component (EC 2.7.1.69)
  rxn05485: Phosphoenolpyruvate [inside] + N-Acetyl-D-glucosamine [outside] <=> Pyruvate [inside] + N-Acetyl-D-glucosamine 6-phosphate [inside]
N-acetylneuraminate lyase (EC 4.1.3.3)
  rxn01322: Neu5Ac <=> Pyruvate + N-Acetyl-D-mannosamine
PTS system, mannose-specific IIA component (EC 2.7.1.69)
  rxn05610: Phosphoenolpyruvate [inside] + D-Mannose [outside] => Pyruvate [inside] + D-mannose-6-phosphate [inside]
PTS system, mannose-specific IIB component (EC 2.7.1.69)
  rxn05610: Phosphoenolpyruvate [inside] + D-Mannose [outside] => Pyruvate [inside] + D-mannose-6-phosphate [inside]
PTS system, mannose-specific IIC component (EC 2.7.1.69)
  rxn05610: Phosphoenolpyruvate [inside] + D-Mannose [outside] => Pyruvate [inside] + D-mannose-6-phosphate [inside]
PTS system, mannose-specific IID component (EC 2.7.1.69)
  rxn05610: Phosphoenolpyruvate [inside] + D-Mannose [outside] => Pyruvate [inside] + D-mannose-6-phosphate [inside]

Class: Cell Wall and Capsule > Capsular and extracellular polysacchrides